Regulon: Rex regulon
Species: Thermotoga naphthophila RKU-10
Database: RegPrecise 3
Biological process: Energy metabolism
Effector: NADH
Regulator family: Rex
Regulator locus tag: Tnap_0799
Regulog: Rex - Thermotogales
Regulator type: Transcription factor
Regulation mode: repressor
Size: 30 genes in 12 operons
Method: comparative genomics reconstruction; positions are relative to the first gene's start codon

Regulated operons:
- TM0983. Site: ATGTTATCATTTTCACAA at -63 (score 4.7). Genes: TM0983 (Tnap_1770): conserved hypothetical protein, SirA family.
- TM1420-TM1421. Site: TaGTGAAAAaTaTaACgt at -51 (score 5). Genes: TM1420 (Tnap_1390): Fe-hydrogenase, thioredoxin subunit, 2Fe-2S cluster binding protein; TM1421 (Tnap_1389): Fe-hydrogenase, 2Fe-2S iron-sulfur cluster binding protein.
- TM1586-gckA. Site: GAGTAAAATATTTCACAA at -177 (score 4.9). Genes: TM1586 (Tnap_1222): Putative oxidoreductase, COG0778; gckA (Tnap_1223): D-glycerate 2-kinase (EC 2.7.1.-), GK-II family.
- sat-hpr. Site: TAGTTAAAAAAATAACAA at -47 (score 5.1). Genes: sat (Tnap_1403): Serine aminotransferase (EC 2.6.5.1); hpr (Tnap_1402): Hydroxypyruvate reductase (EC 1.1.1.81).
- adhA. Sites: GTGAGAAAATTTTCACAA at -100 (score 5); TTGTTATGAAATTCACAA at -76 (score 4.7). Genes: adhA (Tnap_0992): Alcohol dehydrogenase (EC 1.1.1.1), Fe-dependent.
- hycD. Site: TTGAGAAATTTATCACAA at -54 (score 5.3). Genes: hycD (Tnap_0831): NAD-reducing Fe-hydrogenase, subunit HycD (EC 1.12.7.2).
- cas6-csx1-cas10-csm2-csm3-csm4-csm5-TM1806. Site: ATGATAAAATTATCACAA at -40 (score 4.9). Genes: cas6 (Tnap_1013): CRISPR/Cas system-associated RAMP superfamily protein Cas6; csx1 (Tnap_1014): CRISPR/Cas system-associated protein Csx1; cas10 (Tnap_1015): CRISPR/Cas system-associated protein Cas10; csm2 (Tnap_1016): CRISPR/Cas system-associated protein Csm2; csm3 (Tnap_1017): CRISPR/Cas system-associated RAMP superfamily protein Csm3; csm4 (Tnap_1018): CRISPR/Cas system-associated RAMP superfamily protein Csm4; csm5 (Tnap_1019): CRISPR/Cas system-associated RAMP superfamily protein Csm5; TM1806 (Tnap_1020): hypothetical protein.
- noxE. Site: TCGTGAAAAAATTCTCTT at -32 (score 4.8). Genes: noxE (Tnap_0182): NADH oxidase (EC 1.6.99.3).
- dnaX-TM0687-gap-pgk-tpi. Site: TAGTTATTTTTTTCACGA at -104 (score 5.1). Genes: dnaX (Tnap_0482): DNA polymerase III subunits gamma and tau; TM0687 (Tnap_0483): conserved probable DNA binding protein, similar to YbaB family; gap (Tnap_0484): NAD-dependent glyceraldehyde-3-phosphate dehydrogenase (EC 1.2.1.12); pgk (Tnap_0485): Phosphoglycerate kinase (EC 2.7.2.3); tpi (Tnap_0486): Triosephosphate isomerase (EC 5.3.1.1).
- hycE-hycF. Site: TTGTGAAATTTTTGACGA at -30 (score 5.3). Genes: hycE (Tnap_0857): NAD-reducing Fe-hydrogenase, subunit HycE (EC 1.12.7.2); hycF (Tnap_0858): NAD-reducing Fe-hydrogenase, subunit HycF (EC 1.12.7.2).
- hycA-hycB-hycC-TM0009. Sites: ATGTGAAAAAAATATCAG at -69 (score 4.3); TTGTGAAAAAATTCCCGA at -44 (score 5). Genes: hycA (Tnap_0643): NAD-reducing Fe-hydrogenase, subunit HycA (EC 1.12.7.2); hycB (Tnap_0642): NAD-reducing Fe-hydrogenase, subunit HycB (EC 1.12.7.2); hycC (Tnap_0641): NAD-reducing Fe-hydrogenase, subunit HycC (EC 1.12.7.2); TM0009 (Tnap_0640): rubrerythrin.
- TM0179. Site: TTGTTATAATAGTAACAA at -30 (score 4.6). Genes: TM0179 (Tnap_0810): hypothetical protein.
